cyclorphan
Mus musculus, Comparative Toxicogenomics Database, MeSH C084603

Interactions in context:
- cyclorphan binds to and results in increased activity of OPRD1 protein (PMID 10812979)
- cyclorphan analog binds to and results in increased activity of OPRK1 protein (PMID 10812979)
- cyclorphan binds to and results in increased activity of OPRK1 protein (PMID 10812979)
